Automatic matches of the figure's words to Homo sapiens gene names (unchecked): FOXI3, SFRP5, NOTCH2
Automatic matches of the figure's words to Mus musculus gene names (unchecked): Foxi3, Fgf15, Sfrp5, Notch2

Caption: Foxi3 inhibits epithelial differentiation and promotes suprabasal cell formation. Schematic illustration of the key findings in this article. At the bud stage at E13.5, loss of Foxi3 leads to a lack of suprabasal cells and upregulation of signaling pathway components in the epithelium. At E16, markers of SEKs and cervical loops become expanded. The key genes identified were Krt10 (K10), Krt1 (K1) and Notch2 in suprabasal cells and p21, Fgf15 and Sfrp5, in addition to several PEK and SEK markers, as indicators of differentiation. WT, wild type.
Paper: Suppression of epithelial differentiation by Foxi3 is essential for molar crown patterning. Maria Jussila, et al. Development. 2015 Nov 15;142(22):3954-3963. PMC6517835, F9
Pathway figure: Foxi3 inhibits epithelial differentiation and promotes suprabasal cell formation
